MNXR179049: TRANS-RXNAVI-27988.ce.brachyexp.DUDP_DUDP

Reaction: PMF [side 1] + dUDP [side 1] = PMF [side 2] + dUDP [side 2]
Mass and charge balanced. Transport between compartments.
Compounds:
- PMF (MNXM01; mnx:PMF), H, charge 1, SMILES [H+]
- dUDP (MNXM572; chebi:60471), C9H11N2O11P2, charge -3, SMILES O=C1C=CN([C@H]2C[C@H](O)[C@@H](COP(=O)([O-])OP(=O)([O-])[O-])O2)C(=O)N1

The same reaction in each source database:
- ModelSEED rxn29864 (TRANS-RXNAVI-27988.ce.brachyexp.DUDP_DUDP): H+ [outside] + dUDP [outside] = H+ [inside] + dUDP [inside]
